enviPath rule Fatty acid (n) w C3 -OH + Fatty acid (n) w C3 -keto + Fatty acid (n) w C2-C3 double bond + Fatty acid (n) > Fatty acid (n-2): [H:6][#6;A;!$(C(C(=O)O)CC=,-O):1]([$([H]),$([#6;H3]),$([#6;H2]-[C](-[O-])=O):7])([#6:2]([H])([H])-[#6:3])[#6:8](-[#8-:9])=[O:10]>>[H:6][#6:1](-[$([H]),$([#6;H3]),$([#6;H2]-[C](-[O-])=O):7])-[#6:8](-[#8-:9])=[O:10].[#6:3]-[#6:2](-[#8-])=O

[H:6][#6;A;!$(C(C(=O)O)CC=,-O):1]([$([H]),$([#6;H3]),$([#6;H2]-[C](-[O-])=O):7])([#6:2]([H])([H])-[#6:3])[#6:8](-[#8-:9])=[O:10]
[H:6][#6:1](-[$([H]),$([#6;H3]),$([#6;H2]-[C](-[O-])=O):7])-[#6:8](-[#8-:9])=[O:10].[#6:3]-[#6:2](-[#8-])=O